MNXR122763: RXN-9335.c

Reaction: pseudoisoeugenol + 2-methylbutanoate = Thellungianin G
Not balanced or not checked.

The same reaction in each source database:
- MetaCyc RXN-9335: 2-methylbutanoate + pseudoisoeugenol => epoxypseudoisoeugenol-2-methylbutanoate
- ModelSEED rxn25505 (RXN-9335.c): 2-Methylbutyrate + pseudoisoeugenol = H+ + epoxypseudoisoeugenol-2-methylbutyrate
